Nuanced roles of cytokines in three major human brain disorders
Nuanced roles of cytokines in three major human brain disorders. Lawrence Steinman. J Clin Invest. 2008 Nov 3;118(11):3557-3563. PMC2575716, Figure 1

According to the humoral hypothesis of fever induction, the pyrogenic cytokines IL-1, IL-6, and TNF-α gain access to the hypothalamus via fenestrations in the BBB in the circumventricular organs or via active transport mechanisms mediated by the cells surrounding the hypothalamus. A key feature of the humoral hypothesis is that the pyrogenic cytokines activate the febrile response indirectly, by inducing local endothelial cells or microglial cells to secrete PGE2. The PGE2 then acts via prostaglandin E receptor 3 to initiate a neuronal response that regulates the body temperature. According to the neuronal hypothesis, C5a stimulates PGE2 production in the liver, and signaling to the hypothalamus occurs via a neural pathway mediated by the vagus nerve and the nucleus tractus solitarius.

Possible Homo sapiens genes, matched automatically to the figure's text: IL1B, IL6, TNF, IL1A
